crotonyl-CoA/ethylmalonyl-CoA/hydroxybutyryl-CoA cycle (engineered)

Organisms with evidence: Arabidopsis thaliana, Methylorubrum extorquens AM1, Propionibacterium freudenreichii subsp. shermanii, Chloroflexus aurantiacus, Metallosphaera sedula, Homo sapiens, Cereibacter sphaeroides, Escherichia coli str. K-12 substr. MG1655, Clostridium kluyveri, Pyrobaculum neutrophilum V24Sta, Nitrosopumilus maritimus, Clostridium aminobutyricum, Haloarcula marismortui, Rhodobacter capsulatus, Mycobacterium tuberculosis H37Rv, Saccharolobus solfataricus P2, Saccharomyces cerevisiae
Source: MetaCyc

Reaction steps:
1. propanoyl-CoA + oxygen => acryloyl-CoA + hydrogen peroxide (EC 1.3.3.6; RXN-15977)
   enzyme: propanoyl-CoA oxidase, gene not recorded (protein propanoyl-CoA oxidase monomer)
   enzyme: propanoyl-CoA oxidase [Arabidopsis thaliana], encoded by ACX4 (At3g51840)
   enzyme: propionyl-CoA oxidase [Arabidopsis thaliana], encoded by pco
2. acryloyl-CoA + CO2 + NADPH => (R)-methylmalonyl-CoA + NADP+ (EC 1.3.1.85; RXN-18384)
   enzyme: acryloyl-CoA carboxylase/reductase [Methylobacterium extorquens], encoded by ccr (C5AP81)
3. (R)-methylmalonyl-CoA <=> succinyl-CoA (EC 5.4.99.2; METHYLMALONYL-COA-MUT-RXN)
   enzyme: methylmalonyl-CoA mutase [Propionibacterium freudenreichii], encoded by mutA (P11652) + mutB (P11653); cofactors: adenosylcobalamin
   enzyme: methylmalonyl-CoA mutase [Chloroflexus aurantiacus], encoded by Caur_2509 (A9WI24) + Caur_2508 (A9WI23)
   enzyme: methylmalonyl-CoA mutase [Metallosphaera sedula], encoded by Msed_0638 (A4YEG1) + Msed_2055 (A4YIE3); cofactors: adenosylcobalamin
   enzyme: methylmalonyl-CoA mutase [Homo sapiens], encoded by MUT (P22033); cofactors: adenosylcobalamin; located in mitochondrion
   enzyme: methylmalonyl-CoA mutase [Cereibacter sphaeroides], encoded by mcmA (RHOS4_07790)
   enzyme: methylmalonyl-CoA mutase, gene not recorded (protein methylmalonyl-CoA mutase subunit); cofactors: adenosylcobalamin
   enzyme: methylmalonyl-CoA mutase, gene not recorded
   enzyme: methylmalonyl-CoA mutase [Escherichia coli], encoded by scpA (b2917); cofactors: adenosylcobalamin; inhibited by Mn2+, Zn2+; located in cytosol
4. succinyl-CoA + NADPH + H+ <=> succinate semialdehyde + NADP+ + coenzyme A (EC 1.2.1.76; RXN-8891)
   enzyme: succinyl-CoA reductase [Metallosphaera sedula], encoded by Msed_0709
   enzyme: succinate semialdehyde dehydrogenase [Clostridium kluyveri], encoded by sucD (CKL_3015)
   enzyme: succinyl-CoA reductase [Pyrobaculum neutrophilum], encoded by scr (B1YBY5)
5. H+ + NADPH + succinate semialdehyde => NADP+ + 4-hydroxybutanoate (EC 1.1.1.co; RXN-11002)
   enzyme: succinate semialdehyde reductase (NADPH) [Homo sapiens], encoded by AKR7A2 (O43488)
   enzyme: succinate semialdehyde reductase [Metallosphaera sedula], encoded by ssr (Msed_1424); activated by Zn2+ (allosteric)
   enzyme: succinate semialdehyde reductase (NADPH) [Arabidopsis thaliana], encoded by GLYR1 (At3g25530)
   enzyme: succinate semialdehyde reductase [Homo sapiens], encoded by AKR7A2 (Q8NHP1)
6. 4-hydroxybutanoate + ATP + coenzyme A => 4-hydroxybutanoyl-CoA + ADP + phosphate (EC 6.2.1.56; RXN-18387)
   enzyme: 4-hydroxybutyrate:CoA ligase (ADP-forming) [Nitrosopumilus maritimus], encoded by Nmar_0206; cofactors: Mg2+, Mn2+
7. 4-hydroxybutanoyl-CoA => crotonyl-CoA + H2O (EC 4.2.1.120; RXN-8890)
   enzyme: 4-hydroxybutanoyl-CoA dehydratase [Nitrosopumilus maritimus], encoded by Nmar_0207 (A9A1Y2)
   enzyme: 4-hydroxybutyryl-CoA dehydratase [Metallosphaera sedula], encoded by hbd (A4YGC7); cofactors: a [4Fe-4S] iron-sulfur cluster, FAD
   enzyme: 4-hydroxybutyryl-CoA dehydratase [Clostridium aminobutyricum], encoded by abfD (P55792); cofactors: a [4Fe-4S] iron-sulfur cluster, FAD
   enzyme: 4-hydroxybutyryl-CoA dehydratase, gene not recorded (protein 4-hydroxybutyryl-CoA dehydratase subunit); cofactors: FAD, an iron-sulfur cluster
8. crotonyl-CoA + CO2 + NADPH => (2S)-ethylmalonyl-CoA + NADP+ (EC 1.3.1.85; RXN-8957)
   enzyme: crotonyl-CoA carboxylase/reductase [Cereibacter sphaeroides], encoded by ccr (RHOS4_25750)
   enzyme: crotonyl-CoA carboxylase/reductase [Methylobacterium extorquens], encoded by ccr (C5AP81)
9. (2S)-ethylmalonyl-CoA => (2R)-ethylmalonyl-CoA (EC 5.1.99.1; RXN-16391)
   enzyme: ethylmalonyl-CoA epimerase [Cereibacter sphaeroides], encoded by epi (B8XVS7); cofactors: Co2+
10. (2R)-ethylmalonyl-CoA => (2S)-methylsuccinyl-CoA (EC 5.4.99.63; RXN-8958)
   enzyme: (2R)-ethylmalonyl-CoA mutase [Cereibacter sphaeroides], encoded by ecm (RHOS4_25760); cofactors: adenosylcobalamin
11. (2S)-methylsuccinyl-CoA + oxygen => 2-methylfumaryl-CoA + hydrogen peroxide (EC 1.3.3.M3; RXN-18381)
   enzyme: (2S)-methylsuccinyl-CoA oxidase, gene not recorded (protein (2S)-methylsuccinyl-CoA oxidase monomer)
   enzyme: (2S)-methylsuccinyl-CoA oxidase [Cereibacter sphaeroides], encoded by mco
12. 2-methylfumaryl-CoA + H2O <=> (2R,3S)-β-methylmalyl-CoA (EC 4.2.1.148; RXN-8960)
   enzyme: mesaconyl-CoA hydratase [Cereibacter sphaeroides], encoded by mch (RHOS4_25880)
   enzyme: mesaconyl-CoA hydratase [Haloarcula marismortui], encoded by mch (rrnAC0688)
   enzyme: β-methylmalyl-CoA dehydratase [Chloroflexus aurantiacus], encoded by mch (Caur_0173)
13. (2R,3S)-β-methylmalyl-CoA <=> glyoxylate + propanoyl-CoA (EC 4.1.3.24; RXN-8961)
   enzyme: β-methylmalyl-CoA lyase [Rhodobacter capsulatus], encoded by mcl1 (B6E2X2)
   enzyme: β-methylmalyl-CoA lyase, gene not recorded (protein L-malyl-CoA/beta-methylmalyl-CoA lyase monomer)
   enzyme: β-methylmalyl CoA lyase [Chloroflexus aurantiacus], encoded by mclA (Caur_0174); activated by Mg2+ (allosteric)
   enzyme: β-methylmalyl-CoA lyase [Haloarcula marismortui], encoded by mcl (rrnAC0690); cofactors: Mn2+
   enzyme: beta-methylmalyl-CoA lyase [Cereibacter sphaeroides], encoded by mcl1
14. acetyl-CoA + H2O + glyoxylate => H+ + (S)-malate + coenzyme A (EC 2.3.3.9; MALSYN-RXN)
   enzyme: malate synthase A [Escherichia coli], encoded by aceB (b4014); cofactors: Mg2+; inhibited by pyruvate (competitive), oxalate (competitive); located in cytosol
   enzyme: malate synthase, gene not recorded
   enzyme: Malate synthase G GlcB [Mycobacterium tuberculosis], encoded by glcB (Rv1837c); located in inner membrane (sensu Actinobacteria), cytosol, cell wall (sensu Actinobacteria), extracellular space
   enzyme: malate synthase [Sulfolobus solfataricus], encoded by SSO1334 (Q97YI7)
   enzyme: malate synthase G [Escherichia coli], encoded by glcB (b2976); cofactors: Mg2+; inhibited by pyruvate, glycolate (competitive), oxalate (competitive); located in cytosol
   enzyme: malate synthase [Mycobacterium tuberculosis], encoded by glcB (Rv1837c); cofactors: Mn2+, Mg2+; inhibited by 3-bromopyruvate, (S)-malate, oxalate, phosphoenolpyruvate; located in inner membrane (sensu Actinobacteria), cytosol, cell wall (sensu Actinobacteria), extracellular space
   enzyme: malate synthase [Arabidopsis thaliana], encoded by MLS (At5g03860)
   enzyme: malate synthase [Saccharomyces cerevisiae], encoded by DAL7 (YIR031C), MLS1 (YNL117W)
   enzyme: malate synthase [Homo sapiens], encoded by CLYBL (Q8N0X4); cofactors: Mg2+

Genes (36): ACX4, pco, ccr, mutA, mutB, Caur_2509, Caur_2508, Msed_0638, Msed_2055, MUT, mcmA, scpA, Msed_0709, sucD, scr, AKR7A2, ssr, GLYR1, Nmar_0206, Nmar_0207, hbd, abfD, epi, ecm, mco, mch, mcl1, mclA, mcl, aceB, glcB, SSO1334, MLS, DAL7, MLS1, CLYBL

Identifier: PWY-7854
Synonyms: CO2 fixation (engineered); CETCH 5.4 cycle; crotonyl-CoA/ethylmalonyl-CoA/hydroxybutyryl-CoA cycle; carbon dioxide fixation (engineered)
Pathway class: CO2 Fixation
Linked pathways: (S)-malate -> Biosynthesis/TCA cycle; CO2 -> CO2 fixation
Expected taxonomic range: Eukaryota; Bacteria; Archaea
Expected taxonomic range: Eukaryota; Bacteria; Archaea
